A human disease entry

Genes
- DMD (dystrophin)

Drugs
- Deflazacort
- Vamorolone
- Eteplirsen (DMD variant amenable to exon 51 skipping)
- Golodirsen (DMD variant amenable to exon 53 skipping)
- Viltolarsen (amenable to exon 53 skipping mutated)
- Casimersen (DMD variant amenable to exon 45 skipping)
- Givinostat hydrochloride
- Delandistrogene moxeparvovec

Name of this disease: Duchenne muscular dystrophy
KEGG disease H01963
Category: Nervous system disease; Musculoskeletal disease

Duchenne muscular dystrophy (DMD) is a progressive, lethal X-linked neuromuscular disorder principally affecting males. It is caused by mutations in the DMD gene, which codes for dystrophin. Patients suffer from progressive muscle weakness, are wheelchair-bound before the age of 12 and often die before the third decade of their life.

Parent group
- Chromosome Xp21 deletion syndrome
- Dystrophinopathies

Classification
- Human diseases in ICD-11 classification > 08 Diseases of the nervous system > Diseases of neuromuscular junction or muscle > Primary disorders of muscles > 8C70  Muscular dystrophy

Cross-references
- ICD-11: 8C70.1
- MeSH: D020388
- OMIM: 310200

References
- Aartsma-Rus A et al. Therapeutic antisense-induced exon skipping in cultured muscle cells from six different DMD patients. Hum Mol Genet 12:907-14 (2003) doi:10.1093/hmg/ddg100
- Moat SJ et al. Newborn bloodspot screening for Duchenne muscular dystrophy: 21 years experience in Wales (UK). Eur J Hum Genet 21:1049-53 (2013) PMID:23340516 [marker]
